SH3BGRL3
Organism: Homo sapiens
Identifier: Q9H299
Protein name: SH3 domain-binding glutamic acid-rich-like protein 3

Regulation collected from pathway and interaction resources:
- ERBB2 (Receptor tyrosine-protein kinase erbB-2) acts on SH3BGRL3 [HPRD, PhosphoPoint, SPIKE; PMID 16729043]
- AR (Androgen receptor) regulates transcription of SH3BGRL3 [HTRIdb; PMID 20610535]
- FOXP3 (Forkhead box protein P3) regulates transcription of SH3BGRL3 [HTRIdb; PMID 20554955]

Intercellular roles and location: intracellular